MNXR119567: reaction in the MetaNetX namespace

Reaction: huvastatin acid (MNXM149067) + H(+) (MNXM1) = huvastatin lactone (MNXM149068) + H2O (WATER)
Mass and charge balanced.
Compounds:
- huvastatin acid (MNXM149067; metacycM:CPD-16947), C24H37O7, charge -1, SMILES CCC(C)(C)C(=O)O[C@H]1C[C@@H](O)C=C2C=C[C@H](C)[C@H](CC[C@@H](O)C[C@@H](O)CC(=O)[O-])[C@H]21
- H(+) (MNXM1; mnx:PROTON), H, charge 1, SMILES [H+]
- huvastatin lactone (MNXM149068; metacycM:CPD-16946), C24H36O6, charge 0, SMILES CCC(C)(C)C(=O)O[C@H]1C[C@@H](O)C=C2C=C[C@H](C)[C@H](CC[C@@H]3C[C@@H](O)CC(=O)O3)[C@H]21
- H2O (WATER; mnx:WATER), H2O, charge 0, SMILES [H]O[H]

The same reaction in each source database:
- MetaCyc RXN-15721: huvastatin lactone + H2O => huvastatin acid + H+
- ModelSEED rxn46483: H2O + huvastatin lactone = H+ + huvastatin acid
